TPM1 mutation
KEGG variant 7168v1, Homo sapiens
Type: Loss of function
Gene: TPM1  tropomyosin alpha-1 chain isoform Tpm1.6cy

Variations:
* mutations; OmimVar: 191010

Networks:
* Cytoskeleton in muscle cells (nt06539)

Diseases:
* Dilated cardiomyopathy (H00294)

References:
* Olson TM et al. Mutations that alter the surface charge of alpha-tropomyosin are associated with dilated cardiomyopathy. J Mol Cell Cardiol 33:723-32 (2001) doi:10.1006/jmcc.2000.1339
